PKD1
Type: protein
Organism: Homo sapiens
Identifier: P98161
Protein name: Polycystin-1

Curated causal relations that act on it:
DAPK1 (Death-associated protein kinase 1) up-regulates the activity of PKD1 by phosphorylation.
  Evidence (PMID 28361035; Homo sapiens): In addition, the tumor suppressor death-associated protein kinase phosphorylates and activates PKD1 in response to oxidative damage ( xref ).

PRKX (cAMP-dependent protein kinase catalytic subunit PRKX) up-regulates PKD1 by phosphorylation at Ser4166 (EPLPSRSsRGSKVSP).
  Evidence (PMID 17980165; Homo sapiens): The possibility of functional interactions between pkd1-encoded polycystin-1 and prkx was suggested by the renal co-distribution of prkx and polycystin-1 and the binding and phosphorylation of the c-terminal of polycystin-1 by prkx at s4166 in vitro. Taken together these results suggest that prkx can reverse the abnormalities in epithelial adhesion, migration and morphogenesis associated with pkd1 inhibition and cyst formation in adpkd.